KCNN4 (Homo sapiens): relations recorded in Comparative Toxicogenomics Database
Pathway Commons computed the links between genes from records about chemicals. Many just mean that two genes share a chemical or a treatment in the cited papers.

KCNN4 changes the state of ALG2 [PMID 14985237, 18997320]; ALOX5 [PMID 7577949, 14985237]; ALPP [PMID 14985237, 16815919]; ANXA5 [PMID 11578147, 14985237, 16076491]; AOC1 [PMID 12072962, 14985237]; BID [PMID 14985237, 19284563]; CALM1 [PMID 14985237, 15381065, 15628869]; CAPN1 [PMID 14985237, 31398423]; CASR [PMID 14985237]; CDK5R1 [PMID 14985237, 18242949]; CP [PMID 14985237, 17242517]; F8 [PMID 11513607, 14985237]; GABBR1 [PMID 14985237, 15627515]; GABBR2 [PMID 14985237, 15627515]; GAST [PMID 9277405, 14985237]; IL1B [PMID 14985237, 21320518]; IL2 [PMID 14985237, 21320518]; ITGB1BP2 [PMID 14985237, 23184943]; ITIH1 [PMID 14985237, 16768462]; ITIH2 [PMID 14985237, 16768462]; MARCO [PMID 14985237, 18836211]; MGP [PMID 14985237, 18369157]; MMP2 [PMID 14985237, 22314268]; MMP9 [PMID 14985237, 22314268]; OCLN [PMID 11054866, 14985237].
KCNN4 changes the state of PCDH19 [PMID 14985237, 18469813]; PRL [PMID 6197504, 14985237]; PRLR [PMID 6197504, 14985237]; PTK2 [PMID 10640419, 11054866, 14985237, 29803841]; RYR1 [PMID 14985237, 15381065, 15628869]; S100A13 [PMID 14985237, 16766622]; S100A2 [PMID 14985237, 17239974]; S100A8 [PMID 14985237, 17050004]; S100A9 [PMID 14985237, 17050004]; SOD1 [PMID 14985237]; SUGT1 [PMID 14985237, 23184943]; TJP1 [PMID 11054866, 14985237]; TNFAIP6 [PMID 14985237, 16768462]; TNNC1 [PMID 14985237, 18212018]; UMOD [PMID 14985237, 35263610]; WNT5A [PMID 14985237, 24658506].
KCNN4 controls production of Ca ++ [PMID 14985237].
KCNN4 has its expression controlled by ESR1 [PMID 19059307]; TGFB1 [PMID 30165855].
KCNN4 is affected by 17beta-estradiol [PMID 14699072, 20660070, 30165855]; 2,3,7,8-tetrachlorodibenzodioxine [PMID 19901195, 32109520, 33387578]; 2-palmitoylglycerol [PMID 37199045]; 5-aza-2'-deoxycytidine [PMID 17785578]; Copper [PMID 20971185]; Resveratrol [PMID 25888808]; Zoxazolamine [PMID 14985237]; afimoxifene [PMID 19901195]; aflatoxin B1 [PMID 22100608]; aldehyde [PMID 25014914]; aristolochic acid A [PMID 33212167]; arsenite(3-) [PMID 23974009]; benzo[a]pyrene [PMID 27901495, 32234424, 34015484]; bisphenol A [PMID 31601247]; butanal [PMID 26079696]; chlorzoxazone [PMID 14985237]; cisplatin [PMID 27392435]; clotrimazole [PMID 14985237, 15921678, 17699636, 20050851]; disodium selenite [PMID 18175754]; entinostat [PMID 27188386]; fulvestrant [PMID 31601247]; hydrogen peroxide [PMID 20044591, 32949572]; ionomycin [PMID 14985237]; lithium chloride [PMID 23527032]; menadione [PMID 20044591].
KCNN4 is affected by methyl methanesulfonate [PMID 23649840]; paracetamol [PMID 22230336]; pentanal [PMID 26079696]; perfluorohexanesulfonic acid [PMID 25812627]; perfluorononanoic acid [PMID 25812627]; perfluorooctane-1-sulfonic acid [PMID 25812627]; perfluorooctanoic acid [PMID 25812627]; progesterone [PMID 20660070]; propanal [PMID 26079696]; protein kinase inhibitor [PMID 28003376]; raloxifene hydrochloride [PMID 14699072, 19059307]; tamoxifen [PMID 14699072, 19059307]; temozolomide [PMID 31758290]; tetraethylammonium [PMID 14985237]; thapsigargin [PMID 19442820].